Organism: Treponema pallidum subsp. pallidum (strain SS14)

Sub-pathway: L-seryl-tRNA(Sec) from L-serine and tRNA(Sec)
Step 1 of 1: Serine--tRNA ligase, gene serS (TPASS_0647), UniProt B2S3N6, EC 6.1.1.11
  tRNA(Ser) + L-serine + ATP = L-seryl-tRNA(Ser) + AMP + diphosphate + H(+) [RHEA:12292]
  tRNA(Sec) + L-serine + ATP = L-seryl-tRNA(Sec) + AMP + diphosphate + H(+) [RHEA:42580]
  Location: Cytoplasm
  Evidence for the pathway: by sequence model

Pathway: selenocysteinyl-tRNA(Sec) biosynthesis (aminoacyl-trna biosynthesis) in Treponema pallidum subsp. pallidum (strain SS14).
